hydrogen production I

1 reaction in ModelSEED biochemistry, ordered through shared intermediates.

1. bifurcating [FeFe] hydrogenase (rxn22535): NAD + 2 H2 + 2 Oxidized-ferredoxins <=> NADH + 3 H+ + 2 Reduced-ferredoxins. EC 1.12.1.4

Classes: Hydrogen Production; Generation of Precursor Metabolite and Energy